3-oxopentanoyl-[ACP] (cpd43322) in ModelSEED biochemistry

Formed in:
- H+ + Propionyl-CoA + Malonyl-acyl-carrierprotein- <=> CoA + CO2 + 3-oxopentanoyl-[ACP] (rxn51513)
Consumed in:
- NADPH + H+ + 3-oxopentanoyl-[ACP] <=> NADP + (3R)-hydroxypentanoyl-[ACP] (rxn53824)